Osmoregulated periplasmic glucan (OPG) biosynthesis in Escherichia coli (strain SE11)

Class: Glycan metabolism

Member: Phosphoglycerol transferase I, gene mdoB (ECSE_4635), UniProt B6I2P2, EC 2.7.8.20
  a phosphatidylglycerol + a membrane-derived-oligosaccharide D-glucose = a 1,2-diacyl-sn-glycerol + a membrane-derived-oligosaccharide 6-(glycerophospho)-D-glucose.
  Location: Cell inner membrane; Multi-pass membrane protein
  Function: Transfers a phosphoglycerol residue from phosphatidylglycerol to the membrane-bound nascent glucan backbones.
  Evidence for the pathway: by sequence model
Member: Glucans biosynthesis protein C, gene mdoC (ECSE_1110), UniProt B6I9C4, EC 2.1.-.-
  Location: Cell membrane; Multi-pass membrane protein
  Function: Necessary for the succinyl substitution of periplasmic glucans. Could catalyze the transfer of succinyl residues from the cytoplasmic side of the membrane to the nascent glucan backbones on the periplasmic side of the membrane.
  Evidence for the pathway: by sequence model
Member: Glucans biosynthesis protein D, gene mdoD (ECSE_1506), UniProt B6IAG9
  Location: Periplasm
  Function: Probably involved in the control of the structural glucose backbone of osmoregulated periplasmic glucans (OPGs).
  Evidence for the pathway: by sequence model
Member: Glucans biosynthesis protein G, gene mdoG (ECSE_1112), UniProt B6I9C6
  Location: Periplasm
  Function: Involved in the biosynthesis of osmoregulated periplasmic glucans (OPGs).
  Evidence for the pathway: by sequence model
